ModelSEED biochemistry: EC 3.4.19

26 reactions.

RXN0-3241.c (rxn26043): H2O + CPD-12991 <=> Aspartate + Amino-Acids-20. EC 3.4.19.-; MetaCyc RXN0-3241
acylaminoacyl-peptidase (rxn19054): H2O + N-Acetyl-Peptides <=> 2 H+ + N-Acylated-Amino-Acids + Peptides. EC 3.4.19.1; MetaCyc ACYLAMINOACYL-PEPTIDASE-RXN; also called N-acylpeptide hydrolase; N-formylmethionine (fMet) aminopeptidase; acylamino-acid-releasing enzyme; alpha-N-acylpeptide hydrolase; not balanced as written (CPDFORMERROR)
unnamed reaction (rxn40501): H2O + N-Acyl-Peptides <=> N-Terminal amino acid + N-Acylated-Amino-Acids. EC 3.4.19.1; MetaCyc ACYLAMINOACYL-PEPTIDASE-RXN
peptidyl-glycinamidase (rxn20514): H2O + Prot-Glycinamides <=> 2-aminoacetamide + Peptides. EC 3.4.19.2; MetaCyc PEPTIDYL-GLYCINAMIDASE-RXN; also called carboxamidopeptidase; carboxyamidase; peptidyl amino acid amide hydrolase; peptidyl carboxy-amidase; not balanced as written (MI:C:-2/H:-3/N:-1/O:-2/R:-1)
unnamed reaction (rxn44225): H2O + Prot-Glycinamides <=> 2-aminoacetamide + C-terminal-Amino-Acids. EC 3.4.19.2; MetaCyc PEPTIDYL-GLYCINAMIDASE-RXN
pyrase (rxn18075): H2O + 5-OXOPROLYL-PEPTIDE <=> 5-Oxoproline + Peptides. EC 3.4.19.3; MetaCyc 3.4.19.6-RXN, PYROGLUTAMYL-PEPTIDASE-I-RXN; also called 5-oxoprolyl-peptidase; L-pyroglutamyl peptide hydrolase; L-pyrrolidonecarboxylate peptidase; pyroglutamate aminopeptidase; not balanced as written (CPDFORMERROR)
unnamed reaction (rxn47211): H2O + Protein-N-terminal-5-oxo-prolines <=> 5-Oxoproline + N-Terminal amino acid. EC 3.4.19.3; MetaCyc PYROGLUTAMYL-PEPTIDASE-I-RXN
beta-aspartyl-peptidase (rxn18074): H2O => Aspartate. EC 3.4.19.5; dG'0 -109.1 +/- 0.7 kcal/mol (Group contribution); MetaCyc 3.4.19.5-RXN; also called beta-aspartyl dipeptidase; beta-aspartyl peptidase; beta-aspartyldipeptidase; not balanced as written (MI:C:4/H:4/N:1/O:3|CI:-1)
unnamed reaction (rxn40790): H2O + CPD-12991 <=> L-Aspartate + Amino-Acids-20. EC 3.4.19.5; MetaCyc RXN0-3241
unnamed reaction (rxn40998): H2O + CPD-20644 <=> 2 H+ + 5-Oxoproline + CPD-20645. EC 3.4.19.6; MetaCyc RXN-19149; not balanced as written (MI:-:-1/H:2|CI:2)
N-formylmethionyl-peptidase (rxn18076): H2O => N-Formyl-L-methionine. EC 3.4.19.7; MetaCyc 3.4.19.7-RXN; also called (fMet)-releasing enzyme; formylmethionine aminopeptidase; not balanced as written (MI:C:6/H:8/N:1/O:2/S:1|CI:-1)
unnamed reaction (rxn41202): H2O + Charged-fMET-tRNAs <=> N-Formyl-L-methionine + N-Terminal amino acid. EC 3.4.19.7; MetaCyc 3.4.19.7-RXN
tetrahydropteroyl-poly-gamma-glutamate gamma-glutamylhydrolase (rxn06628): THF-L-glutamate <=> Tetrahydrofolate + Poly-L-glutamate. EC 3.4.19.9; KEGG R04242; not balanced as written (MI:C:10/H:11/N:1/O:6/R:2|CI:-2)
Folatepolyglutamate(n) (rxn18071): H2O => L-Glutamate. EC 3.4.19.9; dG'0 -107.4 +/- 0.8 kcal/mol (Group contribution); MetaCyc 3.4.17.21-RXN, RXN-3741; not balanced as written (MI:C:5/H:6/N:1/O:3|CI:-1)
folic acid conjugase (rxn18077): Protein-gamma-glutamates <=> L-Glutamate + Peptides. EC 3.4.19.9; MetaCyc 3.4.19.9-RXN; also called carboxypeptidase G; conjugase; folate conjugase; gamma-Glu-X carboxypeptidase; not balanced as written (MI:H:1/O:1/R:-1|CI:-1)
RXN-6641.c (rxn24182): H2O + S-Substituted-Glutathione <=> L-Glutamate + CPD-6262. EC 3.4.19.9; MetaCyc RXN-6641
RXN-6641.v (rxn24183): H2O + S-Substituted-Glutathione <=> L-Glutamate + CPD-6262. EC 3.4.19.9; MetaCyc RXN-6641; obsolete duplicate of rxn24182
Folatepolyglutamate(n) (rxn28274): H2O => L-Glutamate. EC 3.4.19.9; dG'0 -107.4 +/- 0.8 kcal/mol (Group contribution); MetaCyc 3.4.17.21-RXN, RXN-3741; not balanced as written (MI:C:5/H:6/N:1/O:3|CI:-1); obsolete duplicate of rxn18071
gamma-glutamyl hydrolase, putative / gamma-Glu-X carboxypeptidase, putative / conjugase, putative (rxn31251): H+ + THF-L-glutamate <=> Tetrahydrofolate + Poly-gamma-D-glutamate. EC 3.4.19.9; not balanced as written (MI:C:-5/H:-6/N:-1/O:-3/R:2|CI:1)
GAMMA-GLUTAMYL HYDROLASE 3 or GAMMA-GLUTAMYL HYDROLASE 2 (rxn31679): THF-L-glutamate <=> Tetrahydrofolate + C05930. EC 3.4.19.9; not balanced as written (CPDFORMERROR)
RXN-13675.c (rxn37745): H2O + 4-hydroxy-2-nonenal-glutathione conjugate <=> L-Glutamate + 4-hydroxy-2-nonenal-[Cys-Gly] conjugate. EC 3.4.19.9; dG'0 -3.6 +/- 0.7 kcal/mol (eQuilibrator); MetaCyc RXN-13675
Folatepolyglutamate(n) (rxn41933): 2 H2O + THF-GLU-N <=> 2 L-Glutamate + Tetrahydrofolate. EC 3.4.19.9; MetaCyc RXN-3741; not balanced as written (MI:C:10/H:12/N:2/O:7/R:-1|CI:-3)
gamma-D-glutamyldiaminopimelate endopeptidase (rxn18072): H2O + N-acetylmuramoyl-L-ala-D-glu-(L)-meso-diaminopimelic acid -(L)-D-ala <=> meso-diaminopimelic acid-(L)-D-ala + N-acetylmuramoyl-L-ala-D-glu. EC 3.4.19.11; dG'0 -1.2 +/- 0.5 kcal/mol (eQuilibrator); MetaCyc 3.4.19.11-RXN; also called endopeptidase I; gamma-D-glutamyl-L-meso-diaminopimelate peptidoglycan hydrolase; gamma-D-glutamyl-meso-D-aminopimelic endopeptidase; gamma-D-glutamyl-meso-diaminopimelate endopeptidase
unnamed reaction (rxn43491): H2O + PROTEIN-N-UBIQUITYL-LYSINE <=> N-Alkylglycine + Protein-L-lysine. EC 3.4.19.12, 3.4.19.15; MetaCyc 3.4.19.12-RXN, RXN-16315
unnamed reaction (rxn40832): H2O + S-(4-nitrobenzyl)-glutatione <=> L-Glutamate + S-(4-nitrobenzyl)-L-cysteinylglycine. EC 3.4.19.13; MetaCyc RXN-19607
RXN-11434.c (rxn21823): H2O + 8-methylthiooctylhydroximoyl-glutathione <=> L-Glutamate + 8-methylthiooctylhydroximoyl-cysteinylglycine. EC 3.4.19.16; dG'0 -3.6 +/- 0.7 kcal/mol (eQuilibrator); MetaCyc RXN-11434